CoA Biosynthesis in Homo sapiens
Subsystem of RECON1, a genome-scale metabolic model of Homo sapiens. It holds 6 reactions and 7 genes.

1. Pantothenate kinase, EC 2.7.1.33
   ATP + (R)-Pantothenate → D-4'-Phosphopantothenate + ADP + H+  (cytosol)
   Genes: PANK2 or PANK2 or PANK1 or PANK2 or PANK2 or PANK4 or PANK3 or PANK1 or PANK1

2. 4'-Phosphopantothenate:L-cysteine ligase, EC 6.3.2.5
   D-4'-Phosphopantothenate + ATP + L-Cysteine → N-((R)-4-Phosphopantothenoyl)-L-cysteine + AMP + H+ + Diphosphate  (cytosol)
   Genes: PPCS

3. Phosphopantothenoylcysteine decarboxylase, EC 4.1.1.36
   N-((R)-4-Phosphopantothenoyl)-L-cysteine + H+ → CO2 + Pantetheine 4'-phosphate  (cytosol)
   Genes: PPCDC

4. Pantetheine-phosphate adenylyltransferase, EC 2.7.7.3
   ATP + H+ + Pantetheine 4'-phosphate ⇌ Dephospho-CoA + Diphosphate  (cytosol)
   Genes: COASY

5. Dephospho-CoA kinase, EC 2.7.1.24
   ATP + Dephospho-CoA → ADP + CoA + H+  (cytosol)
   Genes: COASY

6. Pantothenate kinase (mitochondrial), EC 2.7.1.33
   ATP + (R)-Pantothenate → D-4'-Phosphopantothenate + ADP + H+  (mitochondria)
   Genes: PANK2